TRNA-queuosine biosynthesis in Brucella anthropi (strain ATCC 49188 / DSM 6882 / CCUG 24695 / JCM 21032 / LMG 3331 / NBRC 15819 / NCTC 12168 / Alc 37) (Ochrobactrum anthropi)

Class: tRNA modification

Member: S-adenosylmethionine:tRNA ribosyltransferase-isomerase, gene queA (Oant_2177), UniProt A6X0Y9, EC 2.4.99.17
  7-aminomethyl-7-carbaguanosine(34) in tRNA + S-adenosyl-L-methionine = epoxyqueuosine(34) in tRNA + adenine + L-methionine + 2 H(+) [RHEA:32155]
  Location: Cytoplasm
  Evidence for the pathway: by sequence model
Member: NADPH-dependent 7-cyano-7-deazaguanine reductase, gene queF (Oant_2007), UniProt A6X0G9, EC 1.7.1.13
  7-aminomethyl-7-carbaguanine + 2 NADP(+) = 7-cyano-7-carbaguanine + 2 NADPH + 3 H(+) [RHEA:13409]
  Location: Cytoplasm
  Function: Catalyzes the NADPH-dependent reduction of 7-cyano-7-deazaguanine (preQ0) to 7-aminomethyl-7-deazaguanine (preQ1).
  Evidence for the pathway: by sequence model
